CPEB4: innate immunity interactions
Curated in InnateDB. Organism: Homo sapiens.

- BMI1 physically associates with CPEB4 (physical association). coimmunoprecipitation, epithelial cell, prostate gland, PMID 24457600